Pathway: riboflavin biosynthesis
Organism: Herpetosiphon aurantiacus (strain ATCC 23779 / DSM 785 / 114-95)

Class: Cofactor biosynthesis

Sub-pathway: riboflavin from 2-hydroxy-3-oxobutyl phosphate and 5-amino-6-(D-ribitylamino)uracil
Step 1 of 2: 6,7-dimethyl-8-ribityllumazine synthase, gene ribH (Haur_1586), UniProt A9B4R4, EC 2.5.1.78
  (2S)-2-hydroxy-3-oxobutyl phosphate + 5-amino-6-(D-ribitylamino)uracil = 6,7-dimethyl-8-(1-D-ribityl)lumazine + phosphate + 2 H2O + H(+) [RHEA:26152]
  Evidence for the pathway: by sequence model
